Compound: 2-Hydroxyglutarate
KEGG compound C02630
Also called: alpha-Hydroxyglutarate; 2-Hydroxyglutaric acid

## Properties
- Formula: C5H8O5
- Exact mass: 148.0372
- Mol weight: 148.11

## Reactions
- 2-Hydroxyglutarate + CoA <=> Propanoyl-CoA + H2O + Glyoxylate (R00932, EC 2.3.3.11)
- 2-Hydroxyglutarate + FAD <=> 2-Oxoglutarate + FADH2 (R03534, EC 1.1.99.2)
- Acetyl-CoA + 2-Hydroxyglutarate <=> Acetate + 2-Hydroxyglutaryl-CoA (R04000, EC 2.8.3.12)
- 2-Hydroxyglutarate + NAD+ <=> 2-Oxoglutarate + NADH + H+ (R08198, EC 1.1.1.95)

## Pathways
- Butanoate metabolism (map00650)
- C5-Branched dibasic acid metabolism (map00660)
- Metabolic pathways (map01100)

## Classification
- Lipids > FA  Fatty acyls > FA01 Fatty Acids and Conjugates > FA0105 Hydroxy fatty acids

## Cross-references
- CAS: 2889-31-8
- PubChem: 5610
- ChEBI: 17084
- LIPIDMAPS: LMFA01050483
- J-GLOBAL: J527.822H
